Pathway figure: Inflammasome-associated immune dynamics in the TME
Paper: Inflammasomes and pyroptosis in cancer: mechanisms and therapeutic advances. Wonhyoung Seo, et al. J Hematol Oncol. 2025;18(NA). PMC12751675, F5
Text mining of the figure suggests these Homo sapiens genes: TMEM176B, APOC3, ARF1, MIP, TAM, NLRP3, SPHK1, TREM2, NR1D1

Caption: Inflammasome-associated immune dynamics in the TME. TMEM176B inhibition and low adropin concentrations enhance macrophage antitumor activity. APOC3 and ARF1 ablation increase cytotoxicity and CD8 + T cell infiltration in the tumor microenvironment. Vaccine adjuvants hyperactivate aged DCs with CD4 + Th1 activity. Bone marrow stromal cells with high inflammasome activity inhibit B-cell malignancy. High NLRP3 expression in tumor cells causes Th2-type inflammation and immunocompetent TME to become immunosuppressive by increasing IL-1 and PD-L1. Increased SPHK1 expression inhibits CD8 + T cell cytotoxicity and promotes TAM infiltration. TREM2 depletion activates the NLRP3/NF-κB/IL-1β signaling pathway, resulting in proinflammatory macrophages that aid tumor growth. Nanoparticle delivery of Alu RNA and NR1D1 deficiency activate the NLRP3 inflammasome to promote EMT. NLRP3 transcriptional repression by ERRα inhibits inflammasome-mediated pyroptosis of cancer cells. DC, dendritic cell; Mφ, macrophage; SPHK1, sphingosine kinase 1; TAM, tumor-associated macrophage; TME, tumor microenvironment; EMT, epithelial mesenchymal transition; ERRα, estrogen-related receptor alpha
